USP48: pathway-derived functional interactions
Reactome functional interaction network. Organism: Homo sapiens.

USP48 is functionally linked, without direction, to [same complex] TRAF2.